Coenzyme A biosynthesis in Campylobacter hominis (strain ATCC BAA-381 / DSM 21671 / CCUG 45161 / LMG 19568 / NCTC 13146 / CH001A)

Class: Cofactor biosynthesis

Sub-pathway: CoA from (R)-pantothenate
Step 1 of 5: Type III pantothenate kinase, gene coaX (CHAB381_1638), UniProt A7I3S0, EC 2.7.1.33
  (R)-pantothenate + ATP = (R)-4'-phosphopantothenate + ADP + H(+) [RHEA:16373]
  Cofactors: NH4(+), K(+)
  Location: Cytoplasm
  Evidence for the pathway: by sequence model
Step 4 of 5: Phosphopantetheine adenylyltransferase, gene coaD (CHAB381_0923), UniProt A7I1U3, EC 2.7.7.3
  (R)-4'-phosphopantetheine + ATP + H(+) = 3'-dephospho-CoA + diphosphate [RHEA:19801]
  Cofactors: Mg(2+)
  Location: Cytoplasm
  Function: Reversibly transfers an adenylyl group from ATP to 4'-phosphopantetheine, yielding dephospho-CoA (dPCoA) and pyrophosphate.
  Evidence for the pathway: by sequence model
